Reaction: 2-Descarboxy-cyclo-dopa + Betalamic acid <=> 2-Descarboxy-betanidin + H2O
KEGG reaction R08834

Equation
2-Descarboxy-cyclo-dopa + Betalamic acid <=> 2-Descarboxy-betanidin + H2O

Compounds
  H2O (C00001, H2O)
  Betalamic acid (C08538, C9H9NO5)
  2-Descarboxy-cyclo-dopa (C17756, C8H9NO2)
  2-Descarboxy-betanidin (C17757, C17H17N2O6)

Substrate-product pairs
  Betalamic acid / 2-Descarboxy-betanidin (RC02351)
  2-Descarboxy-cyclo-dopa / 2-Descarboxy-betanidin (RC02356)

Pathways
  Betalain biosynthesis (map00965)

Comment
  spontaneous

References
  Schliemann W et al. The decisive step in betaxanthin biosynthesis is a spontaneous reaction1 Plant Physiol 119:1217-32 (1999) PMID:10198080
